ASCC3 (Homo sapiens): relations recorded in Comparative Toxicogenomics Database
Pathway Commons computed the links between genes from records about chemicals. Many just mean that two genes share a chemical or a treatment in the cited papers.

ASCC3 has its expression controlled by INS [PMID 28628672]; NOG [PMID 27188386].
ASCC3 has its state changed by AQP7 [PMID 11972053, 32406909]; AQP9 [PMID 11972053, 19341753, 32406909]; AS3MT [PMID 28537708, 32406909]; CTSL [PMID 23968587, 32406909]; GSTO1 [PMID 16930657, 32406909]; PNP [PMID 12928150, 19248796, 32406909]; SLCO1B1 [PMID 16479312, 32406909].
ASCC3 is affected by (-)-epigallocatechin 3-gallate [PMID 22079256]; 17beta-estradiol [PMID 23019147, 32622090]; 17beta-hydroxy-5alpha-androstan-3-one [PMID 29581250]; 2,4,6-tribromophenol [PMID 31675489]; 2,4-dibromophenyl 2,4,6-tribromophenyl ether [PMID 31675489]; 2-methylcholine [PMID 21179406]; 3-isobutyl-1-methyl-7H-xanthine [PMID 28628672]; 4,4'-sulfonyldiphenol [PMID 28628672]; Arsenic [PMID 25304211]; CGP 52608 [PMID 28238834]; Resveratrol [PMID 23557933]; aflatoxin B1 [PMID 20106945]; antimycin A [PMID 33512557]; aristolochic acid A [PMID 33212167]; arsenite(3-) [PMID 32406909]; benzo[a]pyrene [PMID 20106945, 26238291]; benzo[a]pyrene diol epoxide I [PMID 19150397]; bisphenol A [PMID 28628672, 31675489]; cadmium atom [PMID 35301059]; carbamazepine [PMID 25979313]; cobalt dichloride [PMID 19320972]; copper(II) sulfate [PMID 19549813]; cyclosporin A [PMID 20106945, 25562108]; decabromodiphenyl ether [PMID 31675489]; deguelin [PMID 33512557].
ASCC3 is affected by deoxynivalenol [PMID 31863870]; dexamethasone [PMID 28628672]; disodium selenite [PMID 18175754]; dorsomorphin [PMID 27188386]; formaldehyde [PMID 23649840]; hydrogen peroxide [PMID 20044591]; indometacin [PMID 28628672]; ivermectin [PMID 32959892]; mercury dibromide [PMID 26272509, 27188386]; methyl methanesulfonate [PMID 23649840]; nickel atom [PMID 25583101]; paracetamol [PMID 21420995, 22230336]; phenylmercury acetate [PMID 26272509, 27188386]; potassium chromate [PMID 22079256]; quercetin [PMID 21632981]; ribonucleotide; sodium arsenite [PMID 30528433]; valproic acid [PMID 29154799]; vorinostat [PMID 27188386].
ASCC3 is in a complex with G3BP1; RORA.